Automatic matches of the figure's words to Homo sapiens gene names (unchecked): BDNF, TRAF2, TRAF3, TRADD, TRAF6, FADD, TLR4, MYD88, PRDX1, ECSIT, CD86, CD80, CXCL8, CCL2, MTOR

Caption: The role of TLR4-NF-κB signaling pathway in modulating inflammation, autophagy and apoptosis. TLR4 activates transcription factor NF-κB through MyD88-dependent/TRIF-dependent signaling pathways respectively, thus up-regulating the expression of inflammatory mediators and chemokines, and exacerbating neuroinflammation. However, the TLR4-NF-κB signaling pathway can be inhibited by certain kinds of miRNAs. In addition, NF-κB imparts reciprocal regulation with TNF-α. Activated NF-κB regulates TNF-α homeostasis, and TNF-α in turn activates NF-κB via TRADD/TRAF2/MAPK signaling pathway and promotes apoptosis through TRADD/FADD/caspase8 pathway. On the other hand, the TLR4/MAPK-P38 pathway plays an important role in the regulation of inflammation and autophagy, eliciting innate immune responses.
Paper: Strategies for Biomaterial-Based Spinal Cord Injury Repair via the TLR4-NF-κB Signaling Pathway. Bin Lv, et al. Front Bioeng Biotechnol. 2021;9:813169. PMC9116428, F1
Pathway figure: Strategies for Biomaterial-Based Spinal Cord Injury Repair via the TLR4-NFKB Signaling Pathway
